Organism: Coxiella burnetii (strain CbuK_Q154) (Coxiella burnetii (strain Q154))

Sub-pathway: L-seryl-tRNA(Sec) from L-serine and tRNA(Sec)
Step 1 of 1: Serine--tRNA ligase, gene serS (CbuK_1053), UniProt B6J7K7, EC 6.1.1.11
  tRNA(Ser) + L-serine + ATP = L-seryl-tRNA(Ser) + AMP + diphosphate + H(+) [RHEA:12292]
  tRNA(Sec) + L-serine + ATP = L-seryl-tRNA(Sec) + AMP + diphosphate + H(+) [RHEA:42580]
  Location: Cytoplasm
  Evidence for the pathway: by sequence model

Pathway: selenocysteinyl-tRNA(Sec) biosynthesis (aminoacyl-trna biosynthesis) in Coxiella burnetii (strain CbuK_Q154) (Coxiella burnetii (strain Q154)).
